NFIX
Type: protein
Organism: Homo sapiens
Identifier: Q14938
Protein name: Nuclear factor 1 X-type

Targets:
NFIX is a component of PKCtheta/Nfix (complex). PMID 20178747
NFIX up-regulates the quantity of EPHA4 by transcriptional regulation. PMID 31838646
NFIX up-regulates the quantity of EPHA5 by transcriptional regulation. PMID 31838646
NFIX up-regulates the quantity of EPHA8 by transcriptional regulation. PMID 31838646
NFIX up-regulates the quantity of NEUROD1 by transcriptional regulation. PMID 31838646
NFIX up-regulates the quantity of NEUROD4 by transcriptional regulation. PMID 31838646
NFIX up-regulates the quantity of RBFOX3 by transcriptional regulation. PMID 31838646
NFIX up-regulates the quantity of ROBO1 by transcriptional regulation. PMID 31838646
NFIX up-regulates the quantity of SLIT1 by transcriptional regulation. PMID 31838646
NFIX down-regulates the quantity of ANOS1 by transcriptional regulation. PMID 31838646
NFIX down-regulates the quantity of ETV5 by transcriptional regulation. PMID 31838646
NFIX down-regulates the quantity of FOXO6 by transcriptional regulation. PMID 31838646
NFIX down-regulates the quantity of GAS6 by transcriptional regulation. PMID 31838646
NFIX down-regulates the quantity of ID3 by transcriptional regulation. PMID 31838646
NFIX down-regulates the quantity of WNT5A by transcriptional regulation. PMID 31838646